Caption: (a) Model depicting the role of Wls/Gpr177 in regulating the Wnt signaling pathway. (b) Involvement of Wls-regulated Wnts in the hair cycle. E, epidermis; D, dermis; Sg, sebaceous gland; Bu, bulge; Irs, inner root sheath; Hs, hair shaft; Ors, outer root sheath; Dp, dermal papillae.
Paper: Tuning Wnt signals for more or fewer hairs. Ming-Xing Lei, et al. J Invest Dermatol. ;133(1):7-9. PMC3686512, F1
Pathway figure: Model depicting the role of Wls/Gpr177 in regulating the Wnt signaling pathway
